C1a-C1x:*-O2x:C1c-C1y; O1a-O2x:*-C1x:C8y-C8y
KEGG reaction class RC03575 (atom-type changes at the reaction centre, the different atoms and the matched atoms)

Substrate-product pairs
* Dihydrogenistein / 6'-Hydroxy-O-desmethylangolensin
* (R)-Dihydrodaidzein / O-Desmethylangolensin

Reactions
* (R)-Dihydrodaidzein <=> O-Desmethylangolensin (R13060)
* Dihydrogenistein <=> 6'-Hydroxy-O-desmethylangolensin (R13062)

Pathways
* Degradation of flavonoids (rn00946)
